Organism: Homo sapiens

Receptors in cell-cell communication lists:
1. CCR 1/5: listed by Kirouac 2010

Ligand: CCL5 (RANTES)